# CBY_0654 - Clostridia-1

Organism: Clostridia-1
Source: RegPrecise 3
Regulator type: Transcription factor
Genomes: Clostridium botulinum A str. ATCC 3502 (3 genes); Clostridium butyricum 5521 (2 genes)
Most common sites: TAATTGTCT-(3)-ATACAATTA, TAATTGTAT-(3)-AGACAATTA, ATATTGTTT-(3)-ATACAATTT, AAATTGTAT-(3)-AAACAATAT

Regulated gene orthologs, most conserved first:
- CBY_0654 (Transcriptional regulator, GntR family domain / Aspartate aminotransferase (EC 2.6.1.1)): 2 of 2 genomes (CBO2034, CBY_0654)
- phzF (Phenazine biosynthesis protein PhzF): 1 of 2 genomes (CBO2035)
- COG251 (TdcF) (Putative translation initiation inhibitor, yjgF family): 1 of 2 genomes (CBO2036)
- CBY_0653 (Pyridoxal phosphate-dependent transferase, major region, subdomain 1): 1 of 2 genomes (CBY_0653)

Regulator family: GntR/MocR
